Pathway figure: Canonical Wnt Pathway and Inhibitors of the Wnt/beta-Catenin Signaling Pathway schematic representation of the Canonical Wnt Pathway and pharmacologic inhibitors of the Wnt/beta-catenin signaling pathway
Paper: Triple-Negative Breast Cancer: A Review of Conventional and Advanced Therapeutic Strategies. Mauricio A. Medina, et al. Int J Environ Res Public Health. 2020 Mar;17(6):2078. PMC7143295, F2
Candidate Homo sapiens genes, from OCR of the figure and alias matching: GK3, CTNNB1, TNIK, PC

Caption: Canonical Wnt Pathway and Inhibitors of the Wnt/beta-Catenin Signaling Pathway schematic representation of the Canonical Wnt Pathway and pharmacologic inhibitors of the Wnt/beta-catenin signaling pathway. Reproduced with permission from Krishnamurthy N, Kurzrock R. Targeting the Wnt/beta-catenin Pathway in Cancer: Update on Effectors and Inhibitors. Cancer Treatment Reviews. 2018, 62, 50–60 [].
